Organism: Homo sapiens
Source: Almen2009, functional category of intercellular communication
Parent category: cell adhesion

Members (3):
1. NRXN1, NRXN2, NRXN3

Category: neurexin